Organism: Cryptosporidium parvum Iowa II
Source: Library of Apicomplexan Metabolic Pathways (LAMP)

Enzymes:
- Serine hydroxymethyltransferase; EC Number: 2.1.2.1; Gene id: cgd8_2580
- Serine hydroxymethyltransferase; EC Number: 2.1.2.1; Gene id: cgd8_2610
- Serine-tRNA ligase; EC Number: 6.1.1.11; Gene id: cgd8_4720
- Glycine-tRNA ligase; EC Number: 6.1.1.14; Gene id: cgd8_1030
- other listed genes: cgd1_3095, cgd3_3315, cgd7_4025
- other listed genes: cgd6_2495, cgd6_4925, cgd7_2035
- other listed genes: cgd8_4745

The pathway described above is: Glycine and serine metabolism

Coccidians such as Toxoplasma gondii and Neospora caninum possesses the ability to synthesise glycine, serine and cysteine, whereas Cryptosporidia and Plasmodia can only synthesise glycine de novo and salvage serine and cysteine from hosts [1].
List of genes annotated as tRNA-Gly in C. parvum genome
List of genes annotated as tRNA-Ser in C. parvum genome

Sources and fates of metabolites:
- substrate Serine, from Host
- substrate Tetrahydrofolate, from Recycling of folate
- product 5,10-methylene tetrahydrofolate, used in Recycling of folate
